2-methylcitrate cycle I

Organisms with evidence: Escherichia coli K-12 substr. MG1655, Salmonella enterica enterica serovar Typhimurium, Yarrowia lipolytica
Source: MetaCyc

Reaction steps:
1. coenzyme A + propanoate + ATP => propanoyl-CoA + diphosphate + AMP (EC 6.2.1.17; PROPIONATE--COA-LIGASE-RXN)
   enzyme: propionyl-CoA synthetase [Escherichia coli], encoded by prpE (b0335); located in cytosol
   enzyme: propanoate:CoA ligase (AMP-forming) [Escherichia coli], encoded by acs (b4069); cofactors: Mg2+; located in cytosol
   enzyme: propanoate:CoA ligase (AMP-forming) [Cupriavidus necator], encoded by acsA (H16_A2525)
   enzyme: propionate-CoA ligase [Salmonella enterica], encoded by prpE (STM0371); activated by Mg2+ (allosteric); inhibited by adenosine 5'-propyl phosphate
2. propanoyl-CoA + H2O + oxaloacetate <=> (2S,3S)-2-methylcitrate + coenzyme A + H+ (EC 2.3.3.5; 2-METHYLCITRATE-SYNTHASE-RXN)
   enzyme: 2-methylcitrate synthase [Salmonella enterica], encoded by prpC (STM0369)
   enzyme: 2-methylcitrate synthase [Escherichia coli], encoded by prpC (b0333); located in cytosol
   enzyme: 2-methylcitrate synthase [Cupriavidus necator], encoded by prpC (Q46YU2)
3. (2S,3S)-2-methylcitrate <=> cis-2-methylaconitate + H2O (EC 4.2.1.79; 2-METHYLCITRATE-DEHYDRATASE-RXN)
   enzyme: 2-methylcitrate dehydratase [Escherichia coli], encoded by prpD (b0334); located in cytosol
   enzyme: 2-methylcitrate dehydratase [Salmonella enterica], encoded by prpD (STM0370)
4. cis-2-methylaconitate + H2O <=> (2R,3S)-2-methylisocitrate (EC 4.2.1.99; 4.2.1.99-RXN)
   enzyme: cis-2-methylaconitate hydratase [Salmonella enterica], encoded by acnA (STM1712)
   enzyme: a2-methylaconitate hydratase [Salmonella enterica], encoded by acnB (STM0158)
   enzyme: (2R,3S)-2-methylisocitrate hydro-lyase [Escherichia coli], encoded by acnB (b0118); cofactors: a [4Fe-4S] iron-sulfur cluster; located in cytosol
5. (2R,3S)-2-methylisocitrate <=> succinate + pyruvate (EC 4.1.3.30; METHYLISOCITRATE-LYASE-RXN)
   enzyme: 2-methylisocitrate lyase [Salmonella enterica], encoded by prpB (STM0368); activated by Mg2+ (allosteric)
   enzyme: 2-methylcitrate lyase [Cupriavidus necator], encoded by prpB (Q0KAG5)
   enzyme: 2-methylisocitrate lyase [Escherichia coli], encoded by prpB (b0331); cofactors: Mg2+; inhibited by 3-bromopyruvate, Ca2+; located in cytosol

Genes (8): prpE, acs, acsA, prpC, prpD, acnA, acnB, prpB

Identifier: PWY0-42
Pathway class: 2-Methylcitrate Cycle
Expected taxonomic range: Fungi; Bacteria
Key reactions: 2-methylcitrate dehydratase
References: PMID 11782506, 12473114, 9202458, 11294638, 10482501, 10348870, 9325432

Summary:
Propionate can have broad negative effects on the bacterial cell functions, including cytosol acidification, dissipation of the proton motive force, disruption of CoA homeostasis, and, in some cases, inhibition of the key TCA enzymes aconitase and citrate synthase due to formation of (2S,3S)-2-methylcitrate. For these reasons propionate is sometimes used as a preservative in foods. However, some bacteria are able to degrade propionate, and even use it the sole carbon source. Out of all the propionate degradation pathways, the 2-methylcitric acid cycle is the most widely destributed. In this pathway, the Cα methylene group of propionate is oxidized to a keto group yielding pyruvate, a common precursor for biosynthesis and energy production.

The pathway, which was discovered in fungi [Tabuchi74] was best characterized in Salmonella enterica enterica serovar Typhimurium [PMID 10482501, 11294638]. In that organism the pathway begins with the activation of propanoate to propanoyl-CoA by propionate-CoA ligase, followed by the synthesis of (2S,3S)-2-methylcitrate from propanoyl-CoA and oxaloacetate, catalyzed by 2-methylcitrate synthase. (2S,3S)-2-methylcitrate is then dehydrated to cis-2-methylaconitate by 2-methylcitrate dehydratase, followed by rehydration to (2R,3S)-2-methylisocitrate (catalyzed by aconitate hydratase 1 and aconitate hydratase 2) and cleavage of the later into pyruvate and succinate, performed by 2-methylisocitrate lyase. As mentioned above, pyruvate is a common precursor for biosynthesis and energy production.

Biochemical experiments have shown that Escherichia coli oxidizes propionate via the methylcitrate cycle [PMID 12473114, 10348870, 9325432]. This pathway has been studied in vitro [PMID 12473114]. Acs appears to be more likely than PrpE to catalyze the first step in the propionate metabolism pathway [PMID 12473114]. The prpD gene encodes 2-methylcitrate dehydratase activity [PMID 11782506] and also encodes the minor aconitase activity, aconitase C [PMID 11782506], which constitutes 5% or less of cellular activity and is observed in an acnA acnB double mutant [PMID 9202458].

Even though the pathway is depicted as linear in MetaCyc, it is considered a cycle since oxaloacetate can be regenerated from succinate via enzymes of the TCA cycle I (prokaryotic) [PMID 10482501].

Some organisms do not have the enzyme 2-methylcitrate dehydratase. These organisms have a different version of the pathway, which is described in 2-methylcitrate cycle II.
